SCRM2 regulon
Arabidopsis thaliana, ATRM (Arabidopsis Transcriptional Regulatory Map)

Regulator gene: AT1G12860, basic helix-loop-helix (bHLH) DNA-binding superfamily protein

Activated targets (1):
- SPCH (AT5G53210), basic helix-loop-helix (bHLH) DNA-binding superfamily protein: PMID 18641265
